A human disease entry

Genes:
(D2HGA1) D2HGDH (D-2-hydroxyglutarate dehydrogenase)
(D2HGA2) IDH2 (isocitrate dehydrogenase (NADP(+)) 2)

Pathways:
2-Oxocarboxylic acid metabolism (hsa01210)
Citrate cycle (TCA cycle) (hsa00020)

Networks:
Citrate cycle and pyruvate metabolism (nt06031)

The disease described above: D-2-hydroxyglutaric aciduria
KEGG disease H01225
Category: Inherited metabolic disorder

D-2-hydroxyglutaric aciduria (D-2-HGA) is an autosomal recessive neurometabolic disorder. Clinical symptoms of D-2-HGA are developmental delay, epilepsy, hypotonia, and dysmorphic features. It has been suggested that mutations in the D-2-hydroxyglutarate dehydrogenase gene cause D-2-hydroxyglutaric aciduria. Recently, IDH2 mutations in patients with D-2-HGA were reported.

Classification:
Human diseases in ICD-11 classification > 05 Endocrine, nutritional or metabolic diseases > Metabolic disorders > Inborn errors of metabolism > 5C50  Inborn errors of amino acid or other organic acid metabolism
Pathway-based classification of diseases > Carbohydrate metabolism > nt06031  Citrate cycle and pyruvate metabolism

Cross-references:
ICD-11: 5C50.E1
MeSH: C535306
OMIM: 600721 613657

References:
Struys EA. D-2-Hydroxyglutaric aciduria: unravelling the biochemical pathway and the genetic defect. J Inherit Metab Dis 29:21-9 (2006) doi:10.1007/s10545-006-0317-9
Struys EA et al. Mutations in the D-2-hydroxyglutarate dehydrogenase gene cause D-2-hydroxyglutaric aciduria. Am J Hum Genet 76:358-60 (2005) PMID:15609246 [D2HGA1]
Kranendijk M et al. IDH2 mutations in patients with D-2-hydroxyglutaric aciduria. Science 330:336 (2010) PMID:20847235 [D2HGA2]
